Reaction: Guaiacol + GcoA <-> Enzyme-ligand complex (SABIO-RK)

Amycolatopsis sp.: With reduced flavin or flavoprotein as one donor, and incorporation of one atom of oxygen (EC 1.14.14), gcoA (P0DPQ7). Source: A promiscuous cytochrome P450 aromatic O-demethylase for lignin bioconversion (PMID 29950589).
  Guaiacol + GcoA => Enzyme-ligand complex